MNXR120390: nitroarene dioxygenase

Reaction: nitrite + 3-chloro-4-methylcatechol + NAD(+) = NADH + 2-chloro-4-nitrotoluene + O2
Mass and charge balanced.
EC numbers: 1.14.12.23 (nitroarene dioxygenase)

The same reaction in each source database:
- MetaCyc RXN-16802: 2-chloro-4-nitrotoluene + dioxygen + NADH => 3-chloro-4-methylcatechol + nitrite + NAD+
- Rhea 57780: 2-chloro-4-nitrotoluene + NADH + O2 = 3-chloro-4-methylcatechol + nitrite + NAD(+)
- ModelSEED rxn46655: NADH + O2 + H+ + 2-chloro-4-nitrotoluene = NAD + Nitrite + 3-chloro-4-methylcatechol
